Nucleotide salvage pathway in Limosilactobacillus fermentum (Lactobacillus fermentum)

Class: Nucleotide metabolism

Member: Nucleoside deoxyribosyltransferase, gene ntd, UniProt Q6YNI5, EC 2.4.2.6
  2-deoxy-D-ribosyl-base(1) + base(2) = 2-deoxy-D-ribosyl-base(2) + base(1).
  Function: Catalyzes the cleavage of the glycosidic bond of 2'-deoxyribonucleosides and the transfer of the deoxyribosyl moiety to an acceptor purine or pyrimidine base.
